Alanine, aspartate and glutamate metabolism and Butanoate metabolism in Kluyveromyces lactis NRRL Y-1140
Subsystem of OptFlux repository model iOD907, a genome-scale metabolic model of Kluyveromyces lactis NRRL Y-1140. It holds 2 reactions and 4 genes.

- C00026 2-Oxoglutarate + C00334 4-Aminobutanoate <=> C00232_Succinate semialdehyde_C4H6O3 + C00025 L-Glutamate in the cytoplasmic. R01648 C3 (4-Aminobutanoate+2-Oxoglutarate<=>Succinatesemialdehyde+L-Glutamate) (EC 2.6.1.19), encoded by ARG8_KLLA0E21077g or UGA1_KLULA_KLLA0F20548g or CAR2_KLULA_KLLA0B05247g.
- C00025 L-Glutamate => C00011 CO2 + C00334 4-Aminobutanoate in the cytoplasmic. R00261 C3 (L-Glutamate=>4-Aminobutanoate+CO2) (EC 4.1.1.15), encoded by GAD1_KLULA_KLLA0C14432g.

Genes: ARG8_KLLA0E21077g, UGA1_KLULA_KLLA0F20548g, CAR2_KLULA_KLLA0B05247g, GAD1_KLULA_KLLA0C14432g